IPA generated networks derived from the proteins with different abundance in the chondrogenic, tenogenic and osteogenic constructs derived from young and old MSCs
A proteomic analysis of chondrogenic, osteogenic and tenogenic constructs from ageing mesenchymal stem cells. Mandy J. Peffers, et al. Stem Cell Res Ther. 2016;7(1):133. PMC5022190, F4

IPA generated networks derived from the proteins with different abundance in the chondrogenic, tenogenic and osteogenic constructs derived from young and old MSCs. IPA identified that lipid metabolism signalling pathways were predominant in chondrogenic constructs (a). In tenogenic constructs, signalling pathways were enriched for glucose metabolic processes (b). In osteogenic constructs, the principle signalling pathway was mitochondrial dysfunction (c). One of the principle functions associated with the DE proteins in tenogenic constructs was also protein metabolism (d). Green nodes, greater protein abundance in young; red nodes, greater protein abundance in old; white nodes, proteins not differentially abundant between young and old. Intensity of colour is related to higher fold-change. Key to the main features in the networks is shown
